GTF2IRD1 (GTF2I repeat domain containing 1)
Signalling relations curated in SPIKE. Organism: Homo sapiens.

Upstream: ATM regulates (effect not stated) GTF2IRD1 by phosphorylation [Matsuoka 2007, PMID 17525332]
Interacts with: SMAD3 [PMID 15527767]; ABL1 [PMID 17474147]; EXOSC4 (IP) [PMID 15231747, 16189514]; MTTP [PMID 17474147]; PIAS2 (IP) [PMID 16189514]; HDAC3 (IP) [PMID 16189514]